oxygenic photosynthesis

Organism: Arabidopsis thaliana
Source: AraCyc PMN 17

Steps:
[photosynthesis light reactions I (plastocyanin)]
1. hν [cytosol] + 2 plastoquinone + 4 H+ [out] + 2 H2O [in] => 2 plastoquinol + 4 H+ [in] + dioxygen [in] (EC 1.10.3.9; PSII-RXN)
   enzyme: photosystem II, encoded by AT4G37230, AT3G50820
   enzyme: photosystem II, encoded by PsbS (AT1G44575.1); located in chloroplast thylakoid. Note: binds chlorophyll, but contributes to photoprotective light energy dissipation rather to photosynthetic light harvesting. Nuclear encoded.
2. a plastoquinol + 2 oxidized plastocyanin [in] + 2 H+ [out] => a plastoquinone + 4 H+ [in] + 2 reduced plastocyanin [in] (EC 7.1.1.6; PLASTOQUINOL--PLASTOCYANIN-REDUCTASE-RXN)
   enzyme: plastoquinol--plastocyanin reductase, encoded by AT4G03280, ATCG00720
3. hν [cytosol] + a reduced plastocyanin [in] + an oxidized ferredoxin [iron-sulfur] cluster [out] => an oxidized plastocyanin [in] + a reduced ferredoxin [iron-sulfur] cluster [out] (EC 1.97.1.12; RXN-15479)
   enzyme: PsaD, encoded by PsaD-1 (AT4G02770); located in chloroplast; evidence: PMID 11687207, 14996217. Note: PSI-D interacts strongly with and plays an important function in the docking of ferredoxin. PSI-D binds tightly to PSI-C in plant PSI [PMID 11687207]. The Arabidopsis genome has two PsaD genes, PsaD-1 (AT4G02770) and PsaD-2 (AT1G03130) [PMID 14996217].
   enzyme: Photosystem I P700 chlorophyll a apoprotein A2, encoded by psaB (ATCG00340); located in chloroplast. Note: forms dimer with PsaA.
   enzyme: photosystem I, encoded by psaC (ATCG01060), AT4G12800, psaE2 (AT2G20260.1)
   enzyme: Photosystem I reaction center subunit III, encoded by PsaF (AT1G31330); located in chloroplast; evidence: PMID 10900198. Note: essential for photoautotrophic growth and antenna function.
   enzyme: Photosystem I reaction center subunit psaK, encoded by PsaK (AT1G30380); located in chloroplast; evidence: PMID 10818090. Note: involved in the interaction between light harvesting complex and reaction center in PSI
   enzyme: PSI-G subunit, encoded by PsaG (AT1G55670); evidence: PMID 11707465. Note: possibly a negative regulator of the photosystem I.
   enzyme: PSI-O, encoded by PsaO (AT1G08380); evidence: PMID 11801243
   enzyme: Photosystem I P700 chlorophyll a apoprotein A1, encoded by psaA (ATCG00350); located in chloroplast. Note: forms dimer with PsaB.
   enzyme: Photosystem I reaction center subunit N, encoded by PsaN (AT5G64040); located in chloroplast; evidence: PMID 10230065. Note: electron transfer from plasto cyanin to P700 was reduced in plants lacking PSI-N.
   enzyme: Photosystem I reaction center subunit VI-1, encoded by PsaH1 (AT3G16140); located in chloroplast; evidence: PMID 10196152. Note: PSI-H is essential for efficient electron transfer. It stabilizes the PSI complex. The Arabidopsis genome has two PsaH genes, PsaH1 (AT3G16140) and AT1G52230 (AT1G52230).
4. NADP+ [out] + H+ [out] + 2 reduced ferredoxin [iron-sulfur] cluster [out] <=> 2 oxidized ferredoxin [iron-sulfur] cluster [out] + NADPH [out] (EC 1.18.1.2; 1.18.1.2-RXN)
   enzyme: ferredoxin--NADP(+) reductase, encoded by AT4G05390, AT1G30510, AT1G15140
   enzyme: Ferredoxin--NADP reductase, leaf isozyme 2, chloroplastic, encoded by AT1G20020; evidence: PMID 17335513. Note: The leaf ferredoxin-NADP+-oxidoreductase (AtLFNR2) catalyzing the formation of NADPH from reduced ferredoxin and NADP has been characterized in Arabidopsis thaliana. AtLFNR2 functions in close relationship with another ferredoxin-NADP+-oxidoreductase (AtLFNR1) which is necessary to attach it to the thylakoid membrane and with which it forms a functional heterodimer to regulate the distribution of electrons between the cyclic and linear electron transfer pathways [PMID 17335513].
   enzyme: Ferredoxin--NADP reductase, leaf isozyme 1, chloroplastic, encoded by AT5G66190; evidence: PMID 17335513. Note: The gene encoding the leaf ferredoxin-NADP+-oxidoreductase (AtLFNR1) catalyzing the formation of NADPH from reduced ferredoxin and NADP has been characterized in Arabidopsis thaliana. AtLFNR1 is involved in both the linear and non-linear electron transport chain as demonstrated in an AtLFNR1-deficient T-DNA mutant. AtLFNR1 is also a prerequisite for the attachment of another ferredoxin-NADP+-oxidoreductase (AtLFNR2) to the thylakoid membrane and forms a functional heterodimer with the former enzyme which has been discussed as a way to regulate the distribution of electrons between the cyclic and linear electron transfer pathways according to environmental cues [PMID 17335513].
[Calvin-Benson-Bassham cycle]
5. D-glyceraldehyde 3-phosphate <=> glycerone phosphate (EC 5.3.1.1; TRIOSEPISOMERIZATION-RXN)
   enzyme: triose-phosphate isomerase, encoded by AT2G21170; located in chloroplast; evidence: PMID 20097871. Note: This enzyme appears to be important for allowing seedlings to make use of seed energy stores before they can become autotrophic [PMID 20097871]. pdTPI had an activity of 32.2 nmol min^-1 mg^-1 when assayed in vitro [PMID 20097871]. A ptPDI mutant with reduced transcript levels (SALK_152526) is severely stunted in growth. The seeds germinate at a rate comparable to wild type seeds but they begin to show aberrant phenotypes 3 to 4 days post-germination. Their cotyledons are paler and their primary roots are shorter than in wild type seedlings. The mutants have fewer chloroplasts per cell and the chloroplast differentiation seems to be delayed. They have fewer starch granules in their stroma. These mutants grow like wild type seedlings under dark-grown conditions. Light-grown pdtpi mutant tissue has roughly 40% less triose phosphate isomerase activity than comparable wild-type tissue. pdtpi seedlings also have elevated levels of glycerol, glycerol-3-phosphate, and dihydroxyacetone phosphate (DHAP) and reduced levels of glyceraldehyde-3-phosphate [PMID 20097871]. The level of methylglyoxal (MG) is doubled in mutant seedlings. Total lipid content is slightly reduced, but there are notable differences between various lipid components (e.g. MGDG vs. DGDG). Overall the changes in composition indicate an enhancement of the eukaryotic galactolipid biosynthesis pathway and a decrease in the prokaryotic pathway variant. DHAP and MG accumulation in the mutant may be responsible for many of the aberrant phenotypes [PMID 20097871].
   enzyme: triose-phosphate isomerase, encoded by AT3G55440; inhibited by glutathione disulfide; evidence: PMID 12881492. Note: A triose-phosphate isomerase (TGI)-encoding gene of Arabidopsis thaliana was cloned through PCR amplification and expressed in E. coli from which recombinant enzymes were extracted [PMID 12881492]. The enzyme proved to be very labile in the absence of bovine serum albumine (BSA) which, being rich in cysteine residues, serves as an antioxidant stabilizing agent. Under these conditions, the enzyme was shown to have triose-phosphate isomerase activity [PMID 12881492]. The activity of the enzyme is reduced to less than 20% in the presence of 2.5 mM glutathione disulfide. This inactivation is reversible by addition of glutathione. In the absence of BSA or L-dithiothreitol, the recombinant enzyme was rapidly and irreversibly inactivated, suggesting that it is subject to spontaneous oxidation. This phenomenon is promoted by the addition of glutathione [PMID 12881492].
   follows step 17
6. glycerone phosphate + D-glyceraldehyde 3-phosphate <=> β-D-fructofuranose 1,6-bisphosphate (EC 4.1.2.13; F16ALDOLASE-RXN)
   enzyme: fructose-bisphosphate aldolase, encoded by AT2G01140, AT2G36460, AT4G38970, AT4G26530, AT3G52930, AT5G03690, AT2G21330, AT4G26520
7. β-D-fructofuranose 1,6-bisphosphate + H2O => β-D-fructofuranose 6-phosphate + phosphate (EC 3.1.3.11; F16BDEPHOS-RXN)
   enzyme: fructose-bisphosphatase, encoded by AT5G64380, AT3G05170, AT1G08940
   enzyme: fructose 1,6-bisphosphatase, encoded by HCEF1 (AT3G54050); evidence: PMID 18811733, 1849642, 10581254. Note: Note: The information concerning this enzyme described below was determined using HCEF1 from Arabidopsis thaliana. However, there is no strong evidence that sequence of the HCEF1 protein from Arabidopsis thaliana is notably different from the protein sequence for Arabidopsis thaliana, therefore it seems likely the the proteins will behave in the same manner. HCEF1 is a chloroplastic fructose 1,6-bisphosphatase (FBPase)[PMID 15028209, 16207701, 15448173]. This enzyme likely plays a role in the Calvin-Benson-Bassham cycle in the stroma of the chloroplast [PMID 16207701, 15448173]. Although it is not predicted to have a direct role in cytosolic sucrose formation (which involves the cytosolic FBP), plants with reduced levels of HCEF1 have increased levels of sucrose. They also have net higher photosynthetic rates and higher cyclic electron flow [PMID 20081115, 15448173], in contrast to plants with reduced cytosolic FBP that exhibit a reduction in photosynthesis [PMID 18811733]. FBPase enzymes typically exist as homotetrameric complexes [PMID 1849642], but this has not yet been experiementally verified for HCEF1. In addition, these enzymes are typically subject to allosteric inhibition by β-D-fructose 2,6-bisphosphate and AMP. Although the cytosolic and chloroplastic versions of this protein are structurally quite similar, the chloroplastic isoforms typically have an extra loop of 20–30 amino acids that contains three cysteines that are required for the disulfide bridge that allows for light-mediated redox-based regulation of this enzyme [PMID 10581254].
   enzyme: fructose-1,6-bisphosphatase, encoded by FINS1 (AT1G43670); evidence: PMID 21253566, 10998187, 18811733, 1849642. Note: FINS1 is a fructose-1,6-bisphosphatase based on enzymatic assays performed on Arabidopsis thaliana col protoplasts overexpressing FINS1. Mutation of two conserved serine residues (S126A, S127A) abolishes the enzyme's catalytic activity. Unlike its chloroplastic counterpart cpFBP, FINS1 likely plays a role in sucrose cytosolic metabolism in the light [PMID 21253566]. Therefore, it is not surprising that fins1 mutants have reduced levels of sucrose and have elevated levels of starch during the day [PMID 10998187]. This enzyme, in addition to catalyzing the formation of D-fructose-6-phosphate, appears to play a role in fructose-mediated signaling that is independent of its enzymatic activity [PMID 21253566]. In addition, atcfbp-1 mutants have reduced photosynthetic rates [PMID 18811733]. Although FINS1 is expected to be cytosolic, a GFP-tagged version localizes to the cytoplasm and the nucleus. It is unclear whether its signaling function depends on its nuclear localization [PMID 21253566]. FBPase enzymes typically exist as homotetrameric complexes [PMID 1849642], but this has not yet been experiementally verified for FINS1. In addition, these enzymes are typically subject to allosteric inhibition by β-D-fructose 2,6-bisphosphate and AMP.
8. β-D-fructofuranose 6-phosphate + D-glyceraldehyde 3-phosphate <=> D-erythrose 4-phosphate + D-xylulose 5-phosphate (EC 2.2.1.1; 2TRANSKETO-RXN)
   enzyme: transketolase, encoded by AT3G60750
9. glycerone phosphate + D-erythrose 4-phosphate <=> D-sedoheptulose 1,7-bisphosphate (EC 4.1.2.13; SEDOBISALDOL-RXN)
   no enzyme is linked to this step in the database
   follows step 5
10. H2O + D-sedoheptulose 1,7-bisphosphate => D-sedoheptulose 7-phosphate + phosphate (EC 3.1.3.37; SEDOHEPTULOSE-BISPHOSPHATASE-RXN)
   enzyme: sedoheptulose-1,7-bisphosphatase, encoded by AT3G55800; evidence: PMID 15863701, 7811976. Note: The Arabidopsis gene AT3G55800 was predicted to encode a sedoheptulose-1,7-bisphosphatase (SBPase) based on its sequence similarities with the wheat gene (itself based on similarities with the pig sequence) [PMID 7811976]. This gene was subsequently overexpressed in Nicotiana tabacum where its expression was show to correlate with an increase in SBPase activity [PMID 15863701].
11. D-sedoheptulose 7-phosphate + D-glyceraldehyde 3-phosphate <=> D-ribose 5-phosphate + D-xylulose 5-phosphate (EC 2.2.1.1; 1TRANSKETO-RXN)
   enzyme: transketolase, encoded by AT3G60750, AT2G45290
12. D-xylulose 5-phosphate <=> D-ribulose 5-phosphate (EC 5.1.3.1; RIBULP3EPIM-RXN)
   enzyme: ribulose-phosphate 3-epimerase, encoded by AT1G63290, AT5G61410, AT3G01850
   follows step 8
13. D-ribose 5-phosphate <=> D-ribulose 5-phosphate (EC 5.3.1.6; RIB5PISOM-RXN)
   enzyme: ribose-5-phosphate isomerase, encoded by AT3G04790, AT1G71100, AT2G01290, AT5G44520, AT3G04880
   follows step 11
14. D-ribulose 5-phosphate + ATP <=> H+ + D-ribulose-1,5-bisphosphate + ADP (EC 2.7.1.19; PHOSPHORIBULOKINASE-RXN)
   no enzyme is linked to this step in the database
   follows step 12
15. D-ribulose-1,5-bisphosphate + CO2 + H2O => 2 3-phospho-D-glycerate + 2 H+ (EC 4.1.1.39; RIBULOSE-BISPHOSPHATE-CARBOXYLASE-RXN)
   enzyme: Ribulose bisphosphate carboxylase small chain 1B, chloroplastic, encoded by rbcS1B (AT5G38430); evidence: PMID 8310058. Note: The RUBISCO small subunit is nuclear encoded by a small gene family. Four genes (rbcS1A, rbcS1B, rbcS2B, rbcS3B) have been described in this gene family and each is differentially regulated by light.
   enzyme: ribulose-bisphosphate carboxylase, encoded by AT2G07732, ATMG00280
   enzyme: Ribulose bisphosphate carboxylase small chain 3B, chloroplastic, encoded by rbcS3B (AT5G38410). Note: The RUBISCO small subunit is nuclear encoded by a small gene family. Four genes (rbcS1A, rbcS1B, rbcS2B, rbcS3B) have been described in this gene family and each is differentially regulated by light.
   enzyme: Ribulose bisphosphate carboxylase small chain 2B, chloroplastic, encoded by rbcS2B (AT5G38420); evidence: PMID 8310058. Note: The RUBISCO small subunit is encoded in the nuclear genome and is part of a small gene family. Four genes (rbcS1A, rbcS1B, rbcS2B, rbcS3B) have been described in this gene family and each is differentially regulated by light.
   enzyme: Ribulose bisphosphate carboxylase small chain 1A, chloroplastic, encoded by rbcS1A (AT1G67090). Note: The RUBISCO small subunit is nuclear encoded by a small gene family. Four genes (rbcS1A, rbcS1B, rbcS2B, rbcS3B) have been described in this gene family and each is differentially regulated by light.
16. 3-phospho-D-glycerate + ATP <=> 3-phospho-D-glyceroyl phosphate + ADP (EC 2.7.2.3; PHOSGLYPHOS-RXN)
   enzyme: phosphoglycerate kinase, encoded by AT3G12780, PGK (AT1G79550), AT1G56190
17. 3-phospho-D-glyceroyl phosphate + NADPH + H+ => D-glyceraldehyde 3-phosphate + phosphate + NADP+ (EC 1.2.1.13; 1.2.1.13-RXN)
   enzyme: glyceraldehyde-3-phosphate dehydrogenase (NADP(H)-dependent), encoded by GapB (AT1G42970.1). Note: It is unclear whether this enzyme is capable of functioning as a monomer. In higher plant chloroplasts, the GapB enzyme is part of an A2B2 heterotetramer (see AB-GADPH and AB-GADPH). Interestingly, the GapB protein is very similar to the GapA proteins in its N-terminal end, but, it has a C-terminal extension (CTE) with homology to a portion of the CP12 negative regulatory protein (see CP12-2). While CP12-2) makes the A4-GADPH complex redox-sensitive, the CTE of GapB makes the A2B2 complex redox-sensitive and subject to autoregulation. Both of these mechanisms help to reduce the NADPH-dependent activity of the enzyme complexes in the dark [PMID 17031544]. GapB has not yet been experimentally characterized in Arabidopsis, but its activity and participation in complexes has been inferred from other studies in the chloroplasts of higher plants [PMID 17031544].

Genes (91): AT4G37230, PSBO2, NPQ4, PETC, petB, PSAD-1, psaB, psaC, PSAL, PSAF, PSAE-2, PSAK, PSAG, PSAO, psaA, PSAN, PSAH-1, RFNR1, RFNR2, FNR2, FNR1, AT1G15140, TIM, TPI, PDE345, FBA6, FBA2, FBA5, FBA8, FBA4, FBA1, FBA7, AT5G64380, HCEF1, FBP, AT3G05170, AT1G08940, AT3G60750, SBPASE, AT2G45290, AT1G63290, RPE, AT3G01850, EMB3119, RSW10, RPI2, AT5G44520, DRT102, RBCS1B, AT2G07732, ATMG00280, RBCS3B, RBCS2B, RBCS1A, PGK1, PGK, AT1G56190, GAPB, ALB3, PPD6, PPD5, AT1G77090, AT1G76450, AT2G28605, PPD1, psbT, PSBW, PSBX, PSBY, PSBR, psbH, psbI, PSBP-1, PSBQA, psbC, psbB, psbA, psbE, psbD, PSBO1, AT1G76570, PSBP-2, PSI-P, PSAE-1, PSAD-2, rbcL, PRK, CP12-2, GAPA-2, GAPA, FdC1

Identifier: PHOTOALL-PWY
Pathway class: Photosynthesis
Sub-pathways: Calvin-Benson-Bassham cycle; photosynthesis light reactions I (plastocyanin)
Linked pathways: CO2 -> CO2 input
